Polyunsaturated fatty acid biosynthesis in Picosynechococcus sp. (strain ATCC 27264 / PCC 7002 / PR-6) (Agmenellum quadruplicatum)

Class: Lipid metabolism

Member: sn-1 oleoyl-lipid 12-desaturase, gene desA (SYNPCC7002_A2756), UniProt Q55231, EC 1.14.19.45
  a 1-[(9Z)-octadecenoyl]-2-acyl-glycerolipid + 2 reduced [2Fe-2S]-[ferredoxin] + O2 + 2 H(+) => a 1-[(9Z,12Z)-octadecdienoyl]-2-acyl-glycerolipid + 2 oxidized [2Fe-2S]-[ferredoxin] + 2 H2O [RHEA:46776] PMID:8155883
  Cofactors: Fe(2+)
  Location: Membrane; Multi-pass membrane protein
  Function: Desaturase involved in fatty acid biosynthesis (PubMed:8155883). Introduces a double bond at carbon 12 of oleoyl groups (18:1) attached to the sn-1 position of the glycerol moiety of membrane glycerolipids (PubMed:8155883). Can also efficiently catalyze the desaturation of palmitoleic acid (16:1) in vitro (PubMed:8155883).
  Evidence for the pathway: experimental (PMID:8155883)
